Diflubenzuron
Prochilodus lineatus, Comparative Toxicogenomics Database, MeSH D004132

Diflubenzuron results in increased activity of protein:
- CAT (PMID 18627795)
